Functional roles, each with the reactions it catalyses.

Succinyl-CoA:3-ketoacid-coenzyme A transferase subunit A (EC 2.8.3.5)
  Succinyl-CoA + Acetoacetate <=> Succinate + Acetoacetyl-CoA (rxn00290)
Succinyl-CoA:3-ketoacid-coenzyme A transferase subunit B (EC 2.8.3.5)
  Succinyl-CoA + Acetoacetate <=> Succinate + Acetoacetyl-CoA (rxn00290)
Catechol 1,2-dioxygenase (EC 1.13.11.1)
  O2 + Catechol => 2 H+ + cis,cis-Muconate (rxn00588)
Muconate cycloisomerase (EC 5.5.1.1)
  Muconolactone <=> H+ + cis,cis-Muconate (rxn02782)
Muconolactone isomerase (EC 5.3.3.4)
  Muconolactone => H+ + 3-oxoadipate-enol-lactone (rxn02971)
Beta-ketoadipate enol-lactone hydrolase (EC 3.1.1.24)
  H2O + 3-oxoadipate-enol-lactone <=> 3-Oxoadipate (rxn02144)

These steps belong to the SEED subsystem Catechol branch of beta-ketoadipate pathway.
Class: Metabolism of Aromatic Compounds > Metabolism of central aromatic intermediates